# TPP regulon

Organism: Gluconobacter oxydans 621H
Source: RegPrecise 3
Regulator type: RNA regulatory element
Size: 9 genes in 2 operons
Method: comparative genomics reconstruction; positions are relative to the first gene's start codon

Regulated operons:
Operon thiC-thiO-thiG-thiE-thiF-thiD
  Element: CGGCTCGTCAGGGGG... at -269 (score 54.4)
  thiC (GOX2225): Thiamin biosynthesis protein ThiC
  thiO (GOX2226): Glycine oxidase ThiO (EC 1.4.3.19)
  thiG (GOX2227): Thiazole biosynthesis protein ThiG
  thiE (GOX2228): Thiamin-phosphate pyrophosphorylase (EC 2.5.1.3)
  thiF (GOX2229): Sulfur carrier protein adenylyltransferase
  thiD (GOX2230): Phosphomethylpyrimidine kinase ThiD (EC 2.7.4.7)
Operon omp_thi-thiK-pnuT
  Element: ACGCTTCACCGTGGG... at -223 (score 63.1)
  omp_thi (GOX1347): Predicted thiamin-specific outer membrane transporter, TonB-dependent
  thiK (GOX1346): predicted thiamine kinase, aminoglycoside phosphotransferase family
  pnuT (GOX1345): Predicted thiamin transporter PnuT

Biological process: Thiamine biosynthesis
Effector: Thiamine pyrophosphate
Regulator family: RF00059
Regulog: TPP - Rhodospirillales
